Regulon: T-box(Gly) regulon
Species: Clostridium beijerincki NCIMB 8052
Database: RegPrecise 3
Biological process: Amino acid metabolism
Effector: Gly-tRNA
Regulator family: RF00230
Regulog: T-box(Gly) - Clostridiaceae
Regulator type: RNA regulatory element
Size: 1 genes in 1 operons
Method: comparative genomics reconstruction; positions are relative to the first gene's start codon

Regulated operons:
- glyS. Element: TACACATGTTGAAAA... at -223 (score 86.8). Genes: glyS (Cbei_0106): Glycyl-tRNA synthetase (EC 6.1.1.14).
